Relations of Homo sapiens PTPN18 in HumanCyc, through Pathway Commons
The pairs below are inferred automatically from reactions and complexes. Any citations are for those, not for the pair itself.

PTPN18 catalyses a step that precedes the step catalysed by SELENOO [PMID 30270044]; TPST1 [PMID 9501187]; TPST2.